MNXR201248: reaction in the MetaNetX namespace

Reaction: L-tyrosyl-[protein] (MNXM1089928) + hypobromite (MNXM732001) = 3-bromo-L-tyrosyl-[protein] (MNXM1563291) + H2O (WATER)
Not balanced or not checked.
Compounds:
- L-tyrosyl-[protein] (MNXM1089928; rheaG:10136)
- hypobromite (MNXM732001; chebi:29250), BrO, charge -1, SMILES [O-]Br
- 3-bromo-L-tyrosyl-[protein] (MNXM1563291; rheaG:17686)
- H2O (WATER; mnx:WATER), H2O, charge 0, SMILES [H]O[H]

The same reaction in each source database:
- Rhea 69356: hypobromite + L-tyrosyl-[protein] + H(+) = 3-bromo-L-tyrosyl-[protein] + H2O
